Visualization of the extrinsic and intrinsic apoptosis pathway
The impact and relevance of techniques and fluids on lung injury in machine perfusion of lungs. Florian Ponholzer, et al. Front Immunol. 2024;15(NA). PMC10950925, F2

Visualization of the extrinsic and intrinsic apoptosis pathway. APAF1, apoptotic peptidase activating factor 1; BAK, BCL2 antagonist/killer 1; BAX, BCL2 associated X; BCL-2, BCL2 apoptosis regulator; BCL-XL, B-cell lymphoma-extra large (encoded by the BCL2 like 1 gene); BH3, BCL2 homology region 3; BID, BH3 interacting domain death antagonist; FADD, Fas associated via death domain; FAS receptor, Fas cell surface death receptor; MCL 1, MCL1 apoptosis regulator; ROS, reactive oxygen species; SMAC, second mitochondria-derived activator of caspase; tBID, truncated BID; XIAP, X-linked inhibitor of apoptosis

Candidate Homo sapiens genes, from OCR of the figure and alias matching: FAS, FADD, BID, MCL1, BAX, XIAP, APAF1
